tpma (ZFIN:ZDB-GENE-990415-269)
Organism: Danio rerio
Type: Gene Ontology causal activity model

Annotated activities:
- tpma acts causally upstream of or within myeloid cell development [mutant phenotype: PMID 22139419]